MNXR100481: Bidirectional [NiFe] Hydrogenase

Reaction: H2 (MNXM1108018) + NADP(+) (MNXM5) = H(+) (MNXM1) + NADPH (MNXM738702)
Mass and charge balanced.
Compounds:
- H2 (MNXM1108018; chebi:18276), H2, charge 0, SMILES [H][H]
- NADP(+) (MNXM5; chebi:58349), C21H25N7O17P3, charge -3, SMILES NC(=O)C1=CC=C[N+]([C@@H]2O[C@H](COP(=O)([O-])OP(=O)([O-])OC[C@H]3O[C@@H](N4C=NC5=C4N=CN=C5N)[C@H](OP(=O)([O-])[O-])[C@@H]3O)[C@@H](O)[C@H]2O)=C1
- H(+) (MNXM1; mnx:PROTON), H, charge 1, SMILES [H+]
- NADPH (MNXM738702; chebi:57783), C21H26N7O17P3, charge -4, SMILES NC(=O)C1=CN([C@@H]2O[C@H](COP(=O)([O-])OP(=O)([O-])OC[C@H]3O[C@@H](N4C=NC5=C4N=CN=C5N)[C@H](OP(=O)([O-])[O-])[C@@H]3O)[C@@H](O)[C@H]2O)C=CC1
EC numbers: 1.12.1.3 (hydrogen dehydrogenase (NADP(+))); 1.12.1.5 (hydrogen dehydrogenase [NAD(P)(+)])

The same reaction in each source database:
- BiGG H2ASE_syn (Bidirectional [NiFe] Hydrogenase): Hydrogen + Nicotinamide adenine dinucleotide phosphate = H+ + Nicotinamide adenine dinucleotide phosphate - reduced
- KEGG R07181 (hydrogen:NADP+ oxidoreductase): Hydrogen + NADP+ <=> NADPH + H+
- MetaCyc 1.12.1.3-RXN: NADP+ + H2 <=> NADPH + H+
- Rhea 18637: H2 + NADP(+) = NADPH + H(+)
- ModelSEED rxn07200 (hydrogen:NADP+ oxidoreductase; NADP-linked hydrogenase; NADP-reducing hydrogenase; R07181; hydrogen dehydrogenase (NADP); hydrogen dehydrogenase (NADP+); hydrogenase [ambiguous]): NADP + H2 = NADPH + H+
- VMH HYD5y: Nicotinamide adenine dinucleotide phosphate + Hydrogen => Nicotinamide adenine dinucleotide phosphate - reduced + h
